Organism: Homo sapiens
Source: miRTarBase
Content: experimentally tested microRNA to target interactions; genes are those of the organism named

Repressed targets with strong evidence (1):
- RNPS1 (RNA binding protein with serine rich domain 1): Luciferase reporter assay, Western blotting, qRT-PCR (site GGCAGGAUUUGCAGGCAGCAGGC); PMID 37705863

Weak evidence from HITS-CLIP, PMID 19536157 (25):
- ARID3B (AT-rich interaction domain 3B)
- ATP5MF-PTCD1 (ATP5MF-PTCD1 readthrough)
- CYB561D1 (cytochrome b561 family member D1)
- GPR146 (G protein-coupled receptor 146)
- HMGCLL1 (3-hydroxy-3-methylglutaryl-CoA lyase like 1)
- IFNGR2 (interferon gamma receptor 2)
- ITPA (inosine triphosphatase)
- KCNN1 (potassium calcium-activated channel subfamily N member 1)
- LINGO2 (leucine rich repeat and Ig domain containing 2)
- LRSAM1 (leucine rich repeat and sterile alpha motif containing 1)
- NOAZFP (nucleolar atypical zinc finger)
- PARVB (parvin beta)
- PEBP1 (phosphatidylethanolamine binding protein 1)
- PTCD1 (pentatricopeptide repeat domain 1)
- PYGO2 (pygopus family PHD finger 2)
- RAB3C (RAB3C, member RAS oncogene family)
- RAD54L2 (RAD54 like 2)
- RETSAT (retinol saturase)
- SCN7A (sodium voltage-gated channel alpha subunit 7)
- SPRED3 (sprouty related EVH1 domain containing 3)
- TRAF1 (TNF receptor associated factor 1)
- TRAF7 (TNF receptor associated factor 7)
- WDPCP (WD repeat containing planar cell polarity effector)
- ZNF236 (zinc finger protein 236)
- ZSWIM9 (zinc finger SWIM-type containing 9)

Weak evidence from HITS-CLIP, PMID 21572407 (1):
- PNPT1 (polyribonucleotide nucleotidyltransferase 1)

Weak evidence from HITS-CLIP, PMID 23313552 (7):
- GARRE1 (granule associated Rac and RHOG effector 1)
- HNRNPA1 (heterogeneous nuclear ribonucleoprotein A1)
- HNRNPA1L2 (heterogeneous nuclear ribonucleoprotein A1 like 2)
- LAX1 (lymphocyte transmembrane adaptor 1)
- NUP210 (nucleoporin 210)
- ZBTB46 (zinc finger and BTB domain containing 46)
- ZBTB8B (zinc finger and BTB domain containing 8B)

Weak evidence from HITS-CLIP, PMID 23824327 (25):
- AQP3 (aquaporin 3 (Gill blood group))
- ATP6AP1L (ATPase H+ transporting accessory protein 1 like (pseudogene))
- CD3D (CD3 delta subunit of T-cell receptor complex)
- CENPBD1P (CENPB DNA-binding domain containing 1, pseudogene)
- CKAP4 (cytoskeleton associated protein 4)
- CPT1B (carnitine palmitoyltransferase 1B)
- EHD3 (EH domain containing 3)
- FADS6 (fatty acid desaturase 6)
- GALM (galactose mutarotase)
- GIPC1 (GIPC PDZ domain containing family member 1)
- IRAK4 (interleukin 1 receptor associated kinase 4)
- KANK2 (KN motif and ankyrin repeat domains 2)
- KIAA1958 (KIAA1958)
- KLK2 (kallikrein related peptidase 2)
- LZTR1 (leucine zipper like post translational regulator 1)
- MRM2 (mitochondrial rRNA methyltransferase 2)
- NFASC (neurofascin)
- PEAR1 (platelet endothelial aggregation receptor 1)
- RAB3IP (RAB3A interacting protein)
- RREB1 (ras responsive element binding protein 1)
- SEMA4G (semaphorin 4G)
- SENP8 (SUMO peptidase family member, NEDD8 specific)
- SPA17 (sperm autoantigenic protein 17)
- SRCAP (Snf2 related CREBBP activator protein)
- VN1R1 (vomeronasal 1 receptor 1)

Weak evidence from HITS-CLIP, PMID 24906430 (2):
CACNA1A, RAB7A

Weak evidence from HITS-CLIP, PMID 27418678 (3):
MTG2, MAPRE2, EAF1

Weak evidence from HITS-CLIP, PMID 28735896 (2):
SLBP, AFF2

Weak evidence from PAR-CLIP, PMID 20371350 (3):
CDC27 EXOC8 PRPF38A

Weak evidence from PAR-CLIP, PMID 21572407 (2):
- BAG4 (BAG cochaperone 4)
- CBX3 (chromobox 3)

Weak evidence from PAR-CLIP, PMID 22012620 (12):
- AOPEP (aminopeptidase O (putative))
- BLCAP (BLCAP apoptosis inducing factor)
- DST (dystonin)
- FOXH1 (forkhead box H1)
- HES2 (hes family bHLH transcription factor 2)
- MAP2K2 (mitogen-activated protein kinase kinase 2)
- MYO3A (myosin IIIA)
- NFIB (nuclear factor I B)
- NUFIP2 (nuclear FMR1 interacting protein 2)
- SFMBT2 (Scm like with four mbt domains 2)
- TGOLN2 (trans-golgi network protein 2)
- VKORC1L1 (vitamin K epoxide reductase complex subunit 1L1)

Weak evidence from PAR-CLIP, PMID 22100165 (1):
- CANX (calnexin)

Weak evidence from PAR-CLIP, PMID 23446348 (6):
- CRK (CRK proto-oncogene, adaptor protein)
- DCK (deoxycytidine kinase)
- DHX33 (DEAH-box helicase 33)
- DSE (dermatan sulfate epimerase)
- LY6K (lymphocyte antigen 6 family member K)
- USP46 (ubiquitin specific peptidase 46)

Weak evidence from PAR-CLIP, PMID 23592263 (2):
KCTD15, TNRC6B

Weak evidence from PAR-CLIP, PMID 24398324 (1):
HSP90AB1

Weak evidence from PAR-CLIP, PMID 26701625 (5):
- CDKN1A (cyclin dependent kinase inhibitor 1A)
- LMNB2 (lamin B2)
- NSUN4 (NOP2/Sun RNA methyltransferase 4)
- SEC14L4 (SEC14 like lipid binding 4)
- NUCKS1 (nuclear casein kinase and cyclin dependent kinase substrate 1)

microRNA: hsa-miR-6893-3p
